Signaling pathways interconnecting V-ATPase and glycolysis
Reciprocal Regulation of V-ATPase and Glycolytic Pathway Elements in Health and Disease. Summer R. Hayek, et al. Front Physiol. 2019;10:127. PMC6384264, F2

Signaling pathways interconnecting V-ATPase and glycolysis. V-ATPase assembly, activity, and cellular membrane distribution reflect glucose and energy levels within the cell. PKA, AMPK, and PI3K are the common glucose-sensitive signaling pathways that regulate assembly (i, ii) and trafficking (iii) of V-ATPase in fungi and mammals. Reciprocal regulation of glycolysis by V-ATPase (iv) appears to be unique to mammals and is modulated by alterations in HIF-1. V-ATPase is also crucial for metabolic reprogramming (v); this entails assembly of V-ATPase, aldolase, mTORC1, and AMPK into evolutionarily-conserved super-complexes.

Text mining of the figure suggests these Homo sapiens genes: PRKAG2, PRKACA, PRKACB, PRKACG, PRKAG3, PRKAB1, PIK3CB, PIK3CD, PRKAG1, PRKAA1, PRKAA2, PRKAB2, PIK3R5, PIK3R4, PIK3CA, PIK3R6, KRAS, PIK3CG, PIK3R3, HRAS, MTOR, RPTOR, PFKM, PIK3C3, PRKAR2A, PRKAR2B, NRAS, PRKAR1B, HIF1A, CRTC1, PRKAR1A
